Alpha-1,2 glucosyltransferase ALG10 (DIE2, YGR227W, UniProt P50076); also called Alpha-2-glucosyltransferase ALG10, Asparagine-linked glycosylation protein 10, Dolichyl-phosphoglucose-dependent glucosyltransferase ALG10

Organism: Saccharomyces cerevisiae S288C
EC: 2.4.1.256
Location: Endoplasmic reticulum membrane; Multi-pass membrane protein
General function: Involved in transferase activity, transferring hexosyl groups
Specific function: Adds the third glucose residue to the lipid-linked oligosaccharide precursor for N-linked glycosylation. Transfers glucose from dolichyl phosphate glucose (Dol-P-Glc) onto the lipid-linked oligosaccharide Glc(2)Man(9)GlcNAc(2)-PP-Dol

Pathways:
N-Glycan biosynthesis (PW002501); N-Glycan biosynthesis (ec00510)

Reactions:
(Glucosyl)2(mannosyl)9-(N-acetylglucosaminyl)2-diphosphodolichol + Dolichyl b-D-glucosyl phosphate => hydron + Dolichol phosphate + (glucosyl)3(mannosyl)9-(N-acetylglucosaminyl)2-diphosphodolichol
D-Glucose + glycan G10599 <=> glycan G00008

Metabolites:
Dolichyl b-D-glucosyl phosphate; D-Glucose; hydron; Dolichol phosphate; glycan G00008; glycan G10599; (Glucosyl)2(mannosyl)9-(N-acetylglucosaminyl)2-diphosphodolichol; (glucosyl)3(mannosyl)9-(N-acetylglucosaminyl)2-diphosphodolichol

Gene Ontology:
Component: cell part; membrane part; intrinsic to membrane; integral to membrane
Function: catalytic activity; transferase activity; transferase activity, transferring glycosyl groups; transferase activity, transferring hexosyl groups

References:
PMID 7565092, PMID 8701610, PMID 9169869, PMID 9597543